kelch-like protein 36
KEGG ortholog K13958
Symbol: KLHL36

Functional classification
- KEGG Orthology (KO) > Brite Hierarchies > Protein families: genetic information processing > Ubiquitin system
- Ubiquitin system > Ubiquitin ligases (E3) > Multi subunit type E3 > Cul3 complex > Adoptor and target recognizing subunit (BTB)

Genes in model organisms
- Homo sapiens (human): KLHL36
- Mus musculus (house mouse): Klhl36
- Rattus norvegicus (rat): Klhl36
- Danio rerio (zebrafish): klhl36

References
- Furukawa M et al. Targeting of protein ubiquitination by BTB-Cullin 3-Roc1 ubiquitin ligases. Nat Cell Biol 5:1001-7 (2003) doi:10.1038/ncb1056
